Organism: Korarchaeum cryptofilum (strain OPF8)

Sub-pathway: dUMP from dCTP (dUTP route)
Step 1 of 2: dCTP deaminase, gene dcd (Kcr_0133), UniProt B1L7R6, EC 3.5.4.13
  dCTP + H2O + H(+) = dUTP + NH4(+) [RHEA:22680]
  Function: Catalyzes the deamination of dCTP to dUTP.
  Evidence for the pathway: by sequence model

Pathway: dUMP biosynthesis (pyrimidine metabolism) in Korarchaeum cryptofilum (strain OPF8).
